Pathway figure: Proposed scheme for the gene expression pathways activated as responses to xenobiotics in D
Paper: Towards a Sustainable Management of the Spotted-Wing Drosophila: Disclosing the Effects of Two Spider Venom Peptides on Drosophila suzukii. Laura Regalado, et al. Insects. 2023 Jun;14(6). PMC10299698, F4
Possible Homo sapiens genes, matched automatically to the figure's text: TLE7, AKT1, AKT2, AKT3, FOXO1, FOXO3, FOXO4, FOXO6, FZD4, NMUR1, LPAR3, LGR6, MRGPRX3, MRGPRX4, GPR151, OXER1, GPRC6A, MRGPRX1, VN1R17P, GPR166P, GRM1, GRM2, GRM3, GRM4, GRM5, GRM6, GRM7, GRM8, CASR, GABBR1, GABBR2, GPR156, GPR158, GPR179, GPRC5A, GPRC5B, GPRC5C, GPRC5D, CYP2B6, GJB2, TP53, TP63, TP73, PRKAR1A, PRKAR1B, PRKAR2A, PRKAR2B, PRKACA, PRKACB, PRKACG, CREB1, CREB3, CREB5, CREB3L1, CREB3L2, CREB3L3, CREB3L4, CREM, ATF1, ATF2, SLCO6A1, GSTK1, GSTA1, GSTA2, GSTA3, GSTA4, GSTA5, GSTM1, GSTM2, GSTM3, GSTM4, GSTM5, GSTO1, GSTO2, GSTP1, GSTT1, GSTT2, GSTZ1, GSTT2B, HSF1, NR5A1, FOXG1, HSD17B6, HSP90B2P, ACE, DCP1B

Caption: Proposed scheme for the gene expression pathways activated as responses to xenobiotics in D. suzukii: (a) when xenobiotics reach the cells, GPCRs may activate the adenylyl cyclase (AC) pathway, increasing the cAMP level in the cell, which ultimately binds to the cAMP-response element binding protein (CREB) that in turn links to the cAMP-response element (CRE) in the nucleus, promoting the expression of genes encoding for cytochromes P450 and glutathione-S-transferases (GSTs); (b) the insulin-like receptor/TOR signaling pathway (the last not represented) interprets growth factors, oxygenation state, and nutrition levels, fostering appropriate changes in cell growth and proliferation, survival, and fecundity; (c) under adverse conditions (e.g., DNA damage), apoptosis may be initiated by the regulation of pro-apoptotic proteins, i.e., Reaper, Hid, and Grim, these three forming a complex that inhibits the apoptosis inhibitor Diap1 (encoded by gene diap1). This inhibition unlocks the initiation caspase Dronc, consequently leading to the activation of effector caspases DrICE and Dcp-1; (d) heat shock proteins (HSPs) are expressed to protect cell components under stressful conditions
